L-serine biosynthesis in Mycobacterium tuberculosis (strain CDC 1551 / Oshkosh)

Class: Amino-acid biosynthesis

Sub-pathway: L-serine from 3-phospho-D-glycerate
Step 1 of 3: D-3-phosphoglycerate dehydrogenase, gene serA (MT3074), UniProt P9WNX2, EC 1.1.1.95, 1.1.1.399
  (2R)-3-phosphoglycerate + NAD(+) = 3-phosphooxypyruvate + NADH + H(+) [RHEA:12641]
  (R)-2-hydroxyglutarate + NAD(+) = 2-oxoglutarate + NADH + H(+) [RHEA:49612]
  Function: Catalyzes the reversible oxidation of 3-phospho-D-glycerate to 3-phosphonooxypyruvate, the first step of the phosphorylated L-serine biosynthesis pathway. Also catalyzes the reversible oxidation of 2-hydroxyglutarate to 2-oxoglutarate.
Step 2 of 3: Phosphoserine aminotransferase, gene serC (MT0907), UniProt P9WQ72, EC 2.6.1.52
  O-phospho-L-serine + 2-oxoglutarate = 3-phosphooxypyruvate + L-glutamate [RHEA:14329]
  4-(phosphooxy)-L-threonine + 2-oxoglutarate = (R)-3-hydroxy-2-oxo-4-phosphooxybutanoate + L-glutamate [RHEA:16573]
  Cofactors: pyridoxal 5'-phosphate
  Location: Cytoplasm
  Function: Catalyzes the reversible conversion of 3-phosphohydroxypyruvate to phosphoserine and of 3-hydroxy-2-oxo-4-phosphonooxybutanoate to phosphohydroxythreonine.
